Biotin metabolism in an organism that the file does not name
Subsystem of OptFlux repository model iRsp1095, a genome-scale metabolic model of an organism that the file does not name. It holds 3 reactions.

- 2 S-Adenosyl-L-methionine + 2 H + Sulfur + Dethiobiotin <-> 2 5'-Deoxyadenosine + 2 L-Methionine + Biotin in the cytosol. biotin synthase, no gene assigned.
- H + ATP + Biotin <-> Diphosphate + Biotinyl-5'-AMP in the cytosol. biotin protein ligase, no gene assigned.
- Biotinyl-5'-AMP + Apo-[carboxylase] <-> Holo-[carboxylase] + 2 H + AMP in the cytosol. biotin protein ligase, no gene assigned.